A KEGG ortholog group

## Pathways
* Biofilm formation - Escherichia coli (map02026)

## Functional classification
* Enzymes > 2. Transferases > 2.7  Transferring phosphorus-containing groups > 2.7.7  Nucleotidyltransferases > 2.7.7.65  this ortholog

Name of this ortholog: diguanylate cyclase
KEGG ortholog K21085
Symbol: yedQ
EC: 2.7.7.65

## Genes in model organisms
* Escherichia coli K-12 MG1655: dgcQ

## Cross-references
* COG: COG2199
* GO: 0052621

## References
* Da Re S and Ghigo JM. A CsgD-independent pathway for cellulose production and biofilm formation in Escherichia coli. J Bacteriol 188:3073-87 (2006) doi:10.1128/JB.188.8.3073-3087.2006
